Organism: Polynucleobacter necessarius subsp. necessarius (strain STIR1)

Sub-pathway: L-isoleucine from 2-oxobutanoate
Step 2 of 4: Ketol-acid reductoisomerase (NADP(+)), gene ilvC (Pnec_0812), UniProt B1XUJ0, EC 1.1.1.86
  (2R)-2,3-dihydroxy-3-methylbutanoate + NADP(+) = (2S)-2-acetolactate + NADPH + H(+) [RHEA:22068]
  (2R,3R)-2,3-dihydroxy-3-methylpentanoate + NADP(+) = (S)-2-ethyl-2-hydroxy-3-oxobutanoate + NADPH + H(+) [RHEA:13493]
  Cofactors: Mg(2+)
  Evidence for the pathway: by sequence model
Step 3 of 4: Dihydroxy-acid dehydratase, gene ilvD (Pnec_1170), UniProt B1XVE9, EC 4.2.1.9
  (2R)-2,3-dihydroxy-3-methylbutanoate => 3-methyl-2-oxobutanoate + H2O [RHEA:24809]
  (2R,3R)-2,3-dihydroxy-3-methylpentanoate => (S)-3-methyl-2-oxopentanoate + H2O [RHEA:27694]
  Cofactors: [2Fe-2S] cluster, Mg(2+)
  Function: Functions in the biosynthesis of branched-chain amino acids. Catalyzes the dehydration of (2R,3R)-2,3-dihydroxy-3-methylpentanoate (2,3-dihydroxy-3-methylvalerate) into 2-oxo-3-methylpentanoate (2-oxo-3-methylvalerate) and of (2R)-2,3-dihydroxy-3-methylbutanoate (2,3-dihydroxyisovalerate) into 2-oxo-3-methylbutanoate (2-oxoisovalerate), the penultimate precursor to L-isoleucine and L-valine, respectively.
  Evidence for the pathway: by sequence model

Pathway: L-isoleucine biosynthesis (amino-acid biosynthesis) in Polynucleobacter necessarius subsp. necessarius (strain STIR1).
